MNXR150931: D-glyceraldehyde-3-phosphate:NAD+ oxidoreductase

Reaction: NADH (MNXM10) + 2 H(+) (MNXM1) + (2R)-3-phosphoglycerate (MNXM727604) = D-glyceraldehyde 3-phosphate (MNXM1372045) + NAD(+) (MNXM8) + H2O (WATER)
Mass and charge balanced.
EC numbers: 1.2.1.3 (aldehyde dehydrogenase (NAD(+))); 1.2.1.9 (glyceraldehyde-3-phosphate dehydrogenase (NADP(+))); 1.2.1.90 (glyceraldehyde-3-phosphate dehydrogenase [NAD(P)(+)])

The same reaction in each source database:
- KEGG R10860 (D-glyceraldehyde-3-phosphate:NAD+ oxidoreductase): D-Glyceraldehyde 3-phosphate + NAD+ + H2O <=> 3-Phospho-D-glycerate + NADH + H+
- MetaCyc RXN-3443: D-glyceraldehyde 3-phosphate + NAD+ + H2O => 3-phospho-D-glycerate + NADH + 2 H+
- Rhea 42760: D-glyceraldehyde 3-phosphate + NAD(+) + H2O = (2R)-3-phosphoglycerate + NADH + 2 H(+)
- SABIO-RK 13347: D-Glyceraldehyde 3-phosphate + NAD+ + H2O = Glycerate 3-phosphate + NADH + H+
- ModelSEED rxn23850 (RXN-3443.c): H2O + NAD + Glyceraldehyde3-phosphate = NADH + 2 H+ + 3-Phosphoglycerate
- ModelSEED rxn28272 (RXN-3443.m): H2O + NAD + Glyceraldehyde3-phosphate = NADH + 2 H+ + 3-Phosphoglycerate
